QSOX1: pathway-derived functional interactions
Reactome functional interaction network. Organism: Homo sapiens.

QSOX1 acts on and is acted on by [activation, catalysis, same complex, shared input] FAM20C.
QSOX1 is acted on by [activation] FAM20A.